EC 3.2.1.48, sucrose alpha-glucosidase (SABIO-RK enzyme)
Other names: sucrose-alpha-D-glucohydrolase; sucrose alpha-glucohydrolase; sucrase; sucrase-isomaltase; sucrose.alpha.-glucohydrolase; intestinal sucrase; sucrase(invertase)
Class: Hydrolases > Glycosidases > Hydrolysing O-glycosyl compounds

Reactions measured:
- H2O + Maltose <-> 2 alpha-D-Glucose
- H2O + Sucrose <-> alpha-D-Glucose + beta-D-Fructose